Pathway figure: Akt-dependent and independent mechanisms of mTOR regulation in cancer
Paper: Akt-dependent and independent mechanisms of mTOR regulation in cancer. Regan M. Memmott, et al. Cell Signal. ;21(5):656-664. PMC2650010, F2
Automatic matches of the figure's words to Homo sapiens gene names (unchecked): TSC1, TSC2, RHEB, MTOR, MLST8, MAP4K3

Caption: The mTOR pathway is regulated by mitogen-responsive signaling pathways (shown in green), as well as by pathways that signal the availability of nutrients, such as amino acids (shown in yellow), and intracellular energy (shown in blue). Mitogens activate mTOR independently of Akt through the Ras/Mek/ERK pathway, the Wnt signaling pathway, and through activation of phospholipase D. Amino acids also activate mTOR through multiple mechanisms: activation of Vps34, MAP4K3, the Rag family of GTPases, and phospholipase D. However, the mechanisms by which some of these proteins activate mTOR are not well understood, and there may be crosstalk between these pathway components. Conversely, conditions that deplete intracellular energy, such as hypoxia, inhibit the mTOR pathway. One mechanism by which this occurs is through activation of AMPK. AMPK is activated by increases in intracellular AMP, as well as by the upstream kinases, LKB1 and CaMKKβ. AMPK inhibits the mTOR pathway directly through phosphorylation of Raptor and indirectly through phosphorylation and activation of TSC2. Although hypoxia can inhibit the mTOR pathway through activation of AMPK, it also inhibits mTOR through increased expression of the hypoxia-inducible-factor-1 target gene, REDD1. The tuberous sclerosis complex TSC1/TSC2 and Rheb GTPase (shown in grey) integrate signals from mitogen-responsive and energy and nutrient-sensing pathways to regulate mTORC1 (shown in red).
